IFN-Gamma-inducible CIITA transcription from the type IV promoter is mediated by the Janus Kinase-1/Signal Transducers and Activators of Transcription-1 (JAK-1/STAT-1) signaling pathway
Regulation of major histocompatibility complex class II gene expression in trophoblast cells. Shawn P Murphy, et al. Reprod Biol Endocrinol. 2004;2:52-52. PMC479700, Figure 1

IFN-γ-inducible CIITA transcription from the type IV promoter is mediated by the Janus Kinase-1/Signal Transducers and Activators of Transcription-1 (JAK-1/STAT-1) signaling pathway. Binding of IFN-γ to the IFN-γ receptor (IFN-γ-R) results in activation of the kinases JAK-1 and JAK-2. These kinases subsequently phosphorylate the IFN-γ-R, which leads to a conformational change in the receptor that provides a docking site for monomers of the transcription factor STAT-1 that are localized in the cytoplasm. These STAT-1 monomers are phosphorylated by the JAKs, which leads to dimerization and translocation to the nucleus. STAT-1 activates transcription of a variety of genes, including the transacting factor interferon regulatory factor-1 (IRF-1), by binding to γ-activating sequences (GAS) within the promoters of the target genes. Phosphorylated STAT-1, IRF-1, and the ubiquitously expressed factors USF-1 and IRF-2 subsequently cooperate to activate CIITA transcription by binding to the GAS, E box and interferon responsive element (IRE), respectively, in the CIITA type IV promoter.

Possible Homo sapiens genes, matched automatically to the figure's text: STAT1, USF1, CIITA
